ZAP70 (Homo sapiens): relations recorded in Comparative Toxicogenomics Database
Pathway Commons computed the links between genes from records about chemicals. Many just mean that two genes share a chemical or a treatment in the cited papers.

ZAP70 controls expression of PTGS2 [PMID 12493747].
ZAP70 has its state changed by CXCL8 [PMID 25435355, 28238931]; HSPA1A [PMID 25435355, 31730894].
ZAP70 is affected by Aflatoxin B2 alpha [PMID 30157460]; CGP 52608 [PMID 28238834]; Vanadium [PMID 19000753]; aflatoxin B1 [PMID 21641981, 30157460]; benzo[a]pyrene [PMID 20498004, 21839799, 22316170, 25435355, 27901495]; bisphenol A [PMID 31601247, 33670352, 37894381]; copper(II) sulfate [PMID 19549813]; disodium selenite [PMID 18175754]; entinostat [PMID 27188386]; fulvestrant [PMID 31601247]; nickel atom [PMID 24768652, 25583101]; paracetamol [PMID 26690555]; perfluorohexanesulfonic acid [PMID 25812627]; perfluorononanoic acid [PMID 25812627]; perfluorooctane-1-sulfonic acid [PMID 25812627]; perfluorooctanoic acid [PMID 25812627]; polycyclic arene [PMID 10706243]; rigosertib [PMID 25472472]; valproic acid [PMID 29154799].
ZAP70 is in a complex with RORA.